GLP1R-SCTR complex
Homo sapiens, CORUM

Cells coexpressing these receptors formed heterodimeric complexes that correlated with reduced intracellular calcium responses to secretin, but no change in the cyclic adenosine monophosphate responses to each natural agonist. This functional effect was confirmed in pancreatic islets isolated from wild-type and GLP-1R knockout mice. In these cells, the increased calcium response mediated by secretin in the absence of GLP-1R was paralleled by an increased glucose-dependent insulin response, indicating that the heterodimeric receptor complexes modulate secretin responses. Furthermore, the heterodimeric receptor complexes also mediated agonist-induced cross-receptor internalization, a process that could have broad functional significance in sites of natural receptor coexpression.

Synonyms: GLP-1R-SecR heterocomplex
Functions: G protein-coupled receptor activity; G protein-coupled receptor signaling pathway; membrane; calcium-mediated signaling; cAMP-mediated signaling
Cell line: COS-1 cells
Purification: bioluminescence resonance energy transfer
Reference: PMID 28368447

Subunits (2):
- GLP1R (glucagon like peptide 1 receptor): Glucagon-like peptide 1 receptor
- SCTR (secretin receptor): Secretin receptor
